Pathway figure: Interferon regulatory factor-1 activates autophagy to aggravate hepatic ischemia-reperfusion injury via the P38/P62 pathway in mice
Paper: Interferon regulatory factor-1 activates autophagy to aggravate hepatic ischemia-reperfusion injury via the P38/P62 pathway in mice. Yao Yu, et al. Sci Rep. 2017;7:43684. PMC5339805, F8
Text mining of the figure suggests these Homo sapiens genes: MAPK11, MAPK13, MAPK12, MAPK14, IRF1, TNF, IL1B, MAP1LC3A

Caption: Figure 8 was drawn using Pathway Builder Tool 2.0 (http://external.informer.com/proteinlounge.com/).
